Pathway figure: Part of the metabolic pathway of estradiol and the role of various enzymes involved: Estradiol is metabolized into 2-hydroxyestradiol (2-OHE2) and 4-hdroxyestradiol (4-OHE2) by CYP1A1 and CYP1B1 respectively
Paper: Effect of Tumour Necrosis Factor-Alpha on Estrogen Metabolic Pathways in Breast Cancer Cells. Marwa Kamel, et al. J Cancer. 2012;3:310-321. PMC3408695, Figure S1
Text mining of the figure suggests these Homo sapiens genes: CYP1B1, CYP1A1, COMT, NQO1

Caption: Part of the metabolic pathway of estradiol and the role of various enzymes involved: Estradiol is metabolized into 2-hydroxyestradiol (2-OHE2) and 4-hdroxyestradiol (4-OHE2) by CYP1A1 and CYP1B1 respectively. These catechols undergo further oxidation into semiquinones and quinones that react with DNA to form depurinating adducts leading to mutations associated with breast cancer. NQO1 reduces these quinones back to catechols which are detoxified into methoxy derivatives by the action of COMT. This protects the cells against DNA adducts formation and lowers the potential for mutagenic damage.
